Reaction: FMNH2 (MNXM1107623) + H(+) (MNXM1) + 2-methylpropan-1-amine (MNXM3816) + O2 (MNXM735438) = FMN (MNXM1364147) + N-(2-methylpropyl)hydroxylamine (MNXM98604) + H2O (WATER)
Mass and charge balanced.
Compounds:
- FMNH2 (MNXM1107623; chebi:57618), C17H21N4O9P, charge -2, SMILES CC1=C(C)C=C2C(=C1)NC1=C(NC(=O)NC1=O)N2C[C@H](O)[C@H](O)[C@H](O)COP(=O)([O-])[O-]
- H(+) (MNXM1; mnx:PROTON), H, charge 1, SMILES [H+]
- 2-methylpropan-1-amine (MNXM3816; chebi:57601), C4H12N, charge 1, SMILES CC(C)C[NH3+]
- O2 (MNXM735438; chebi:15379), O2, charge 0, SMILES O=O
- FMN (MNXM1364147; chebi:17621), C17H21N4O9P, charge 0, SMILES CC1=C(C)C=C2C(=C1)N=C1C(=O)NC(=O)N=C1N2C[C@H](O)[C@H](O)[C@H](O)COP(=O)(O)O
- N-(2-methylpropyl)hydroxylamine (MNXM98604; chebi:131928), C4H11NO, charge 0, SMILES CC(C)CNO
- H2O (WATER; mnx:WATER), H2O, charge 0, SMILES [H]O[H]

The same reaction in each source database:
- KEGG: 2-Methylpropanamine + Reduced FMN + Oxygen <=> N-(2-Methylpropanyl)hydroxylamine + FMN + H2O
- ModelSEED: O2 + FMNH2 + Isobutylamine = H2O + FMN + H+ + N-(2-methylpropyl)hydroxylamine

Names: 2-methylpropan-1-amine,FADH2:O2 N-oxidoreductase; isobutylamine N-monooxygenase
EC numbers: 1.14.14.30 (isobutylamine N-monooxygenase)
Source identifiers: KEGG R11404, ModelSEED rxn42537
MetaNetX MNXR198654
